Organism: Arabidopsis thaliana
EC: 3.4.22.-

Function:
Proteolytically removes the C-terminal three residues of farnesylated and geranylated proteins. The substrate specificity is only partially overlapping with that of FACE1.

Reactions catalysed:
S-Farnesyl protein + Water => Peptide + Protein C-terminal S-farnesyl-L-cysteine

Enzyme or complex: CAAX prenyl protease 2 (FACE2, UniProt Q8GW19)